Caption: A simplified schematic diagram of relevant glycerophospholipids and related genes assessed in this study. The lipids in the boxes with black borders were analysed in the present study. Phosphatidylcholine (PC); phosphatidic acid (PA); phosphatidylinositol PI; phosphatidylserine PS; phosphatidylethanolamine (PE); diacylglycerol (DAG); cytidine diphosphate-diacylglycerol (CDP-DAG); cytidinediphosphate-choline (CDP-Choline); cytidinediphosphate-ethanolamine (CDP-Etn); phosphocholine cytidylytransferase 1a (PCYT1A); phosphatidic acid phosphatase 2a (PPAP2A); phosphatidic acid phosphatase 2B (PPAP2B); phosphatidylserine synthase I (PtDSS1).
Paper: Lipid Pathway Alterations in Parkinson's Disease Primary Visual Cortex. Danni Cheng, et al. PLoS One. 2011;6(2):e17299. PMC3046155, F6
Pathway figure: Lipid Pathway Alterations in Parkinson's Disease Primary Visual Cortex
